Reaction: Extracellular lipopolysaccharide group O:16 with a very long O antigen polysaccharide [side 1] = Extracellular lipopolysaccharide group O:16 with a very long O antigen polysaccharide [side 2]
Mass and charge balanced. Transport between compartments.
Compounds:
- Extracellular lipopolysaccharide group O:16 with a very long O antigen polysaccharide (MNXM1092086; biggM:LPS16_VL)

The same reaction in each source database:
- BiGG: Extracellular lipopolysaccharide group O:16 with a very long O antigen polysaccharide [model boundary] = Extracellular lipopolysaccharide group O:16 with a very long O antigen polysaccharide [extracellular]
- BiGG: Extracellular lipopolysaccharide group O:16 with a very long O antigen polysaccharide [extracellular] = Extracellular lipopolysaccharide group O:16 with a very long O antigen polysaccharide [periplasm]

Names: Lipopolysaccharide with a very long O-antigenconsisting of 15 repeat unitsgroup O:16 export; Lipopolysaccharide with very long O-antigen consisting of 100 repeat units group O:16 lpt translocase via ATP binding cassette

Source identifiers: BiGG EX_LPS16_VL_e, BiGG LPS16TVL
MetaNetX MNXR156472
